MNXR165591: 3-oxosteroid 1-dehydrogenase

Reaction: AH2 + a 3-oxo-Delta(1)-steroid = A + a 3-oxosteroid
Not balanced or not checked.
Compounds:
- AH2 (MNXM1105763; chebi:17499), H4*, charge 0, SMILES [H][*]([H])([H])[H]
- a 3-oxo-Delta(1)-steroid (MNXM728767; chebi:20156), C19H27O*, charge 0, SMILES [*]C1CCC2C3CCC4CC(=O)C=CC4(C)C3CCC12C
- A (MNXM35; chebi:13193), H4*, charge 0, SMILES [H][*]([H])([H])[H]
- a 3-oxosteroid (MNXM734939; chebi:47788), C19H29O*, charge 0, SMILES [*]C1CCC2C3CCC4CC(=O)CCC4(C)C3CCC12C
EC numbers: 1.3.99.4 (3-oxosteroid 1-dehydrogenase)

The same reaction in each source database:
- Rhea 13329: a 3-oxosteroid + A = a 3-oxo-Delta(1)-steroid + AH2
